maysin biosynthesis

Organisms with evidence: Zea mays
Source: MetaCyc

Steps:
1. dTDP-β-L-rhamnose + isoorientin => rhamnosylisoorientin + dTDP + H+ (EC 2.4.1.-; RXN-9082)
   enzyme: 1,2-rhamnosyltransferase, gene not recorded
   enzyme: 1,2-rhamnosyltransferase [Zea mays], encoded by sm2
2. rhamnosylisoorientin => maysin + H2O (EC 4.2.1.-; RXN-9085)
   enzyme: epimerase/dehydratase, gene not recorded

Genes (1): sm2

Identifier: PWY-5793
Pathway class: Flavone Biosynthesis
Linked pathways: luteolin -> luteolin biosynthesis
Expected taxonomic range: Zea mays
Expected taxonomic range: Zea mays
